(R,S)-Nicotine (cpd14871) in ModelSEED biochemistry

formula C10H15N2, charge 1, mass 162.0; SMILES C[NH+]1CCCC1c1cccnc1; InChIKey SNICXCGAKADSCV-UHFFFAOYSA-O

Synonyms: (+-)-3-(1-Methyl-2-pyrrolidinyl)pyridine

KEGG C16150

Consumed in:
- H2O + A + (R,S)-Nicotine <=> (S)-6-Hydroxynicotine + AH2 (rxn06265, EC 1.5.99.4)
- H2O + A + (R,S)-Nicotine <=> (R)-6-Hydroxynicotine + AH2 (rxn07736, EC 1.5.99.4)